Putrescine Upregulates Melanogenesis Through Modulation of MITF Transcription Factor in B16F1 Mouse Melanoma Cells
Putrescine Upregulates Melanogenesis Through Modulation of MITF Transcription Factor in B16F1 Mouse Melanoma Cells. Natchanok Talapphet, et al. Food Technol Biotechnol. 2024 Mar;62(1). PMC11002443, F6

The schematic diagram of the effect of putrescine on melanogenesis stimulated by α-MSH in the MITF signaling pathway

Candidate Homo sapiens genes, from OCR of the figure and alias matching: MC1R, MITF, MSRA
